IL4-mediated signaling pathway (human)
Organism: Homo sapiens
Type: Gene Ontology causal activity model

Steps, upstream to downstream:
1. cytokine activity, enabled by IL4 [direct assay: PMID 10219247]
   occurs in: extracellular region [PMID 3279117]
   part of: interleukin-4-mediated signaling pathway [PMID 10219247]
   directly positively regulates (+) step 2 (IL4R interleukin-4 receptor activity) [direct assay: PMID 10219247]

2. interleukin-4 receptor activity, enabled by IL4R [direct assay: PMID 10219247]
   input: JAK1 [PMID 7929391]
   occurs in: plasma membrane [PMID 23321270]
   part of: interleukin-4-mediated signaling pathway [PMID 10219247]
   directly positively regulates (+) step 6 (JAK1 protein tyrosine kinase activity) [direct assay: PMID 7929391]; step 3 (IL2RG coreceptor activity) [direct assay: PMID 8624802]

3. coreceptor activity, enabled by IL2RG [direct assay: PMID 8624802]
   input: JAK3 [PMID 7973658]
   occurs in: plasma membrane [PMID 8524310]
   part of: interleukin-4-mediated signaling pathway
   directly positively regulates (+) step 4 (JAK3 protein tyrosine kinase activity) [direct assay: PMID 8524310]

4. protein tyrosine kinase activity, enabled by JAK3 [direct assay: PMID 7973658]
   occurs in: extrinsic component of plasma membrane [PMID 7973658]
   part of: interleukin-4-mediated signaling pathway
   directly positively regulates (+) step 5 (STAT5A DNA-binding transcription factor activity) [direct assay: PMID 8580378]

5. DNA-binding transcription factor activity, enabled by STAT5A [direct assay: PMID 8580378]
   occurs in: nucleus
   part of: interleukin-4-mediated signaling pathway [PMID 17200144]

6. protein tyrosine kinase activity, enabled by JAK1 [direct assay: PMID 7929391]
   occurs in: extrinsic component of cytoplasmic side of plasma membrane [PMID 7929391]
   part of: interleukin-4-mediated signaling pathway [PMID 7929391]
   directly positively regulates (+) step 7 (STAT6 DNA-binding transcription factor activity) [direct assay: PMID 9492265]

7. DNA-binding transcription factor activity, enabled by STAT6 [direct assay: PMID 8816495]
   occurs in: nucleus [PMID 7694370]
   part of: interleukin-4-mediated signaling pathway [PMID 7760829]

Gene products: IL2RG, IL4, IL4R, JAK1, JAK3, STAT5A, STAT6